A KEGG ortholog group

Reactions catalysed
- Kanosamine 6-phosphate + 2-Oxoglutarate <=> 3-Dehydro-D-glucose 6-phosphate + L-Glutamate (R10698)

Pathways
- Biosynthesis of various antibiotics (map00998)
- Metabolic pathways (map01100)
- Biosynthesis of secondary metabolites (map01110)

Modules
- Kanosamine biosynthesis, glucose-6P => kanosamine (M00877)

Functional classification
- Enzymes > 2. Transferases > 2.6  Transferring nitrogenous groups > 2.6.1  Transaminases > 2.6.1.104  this ortholog

Name of this ortholog: 3-dehydro-glucose-6-phosphate---glutamate transaminase
KEGG ortholog K18653
Symbol: ntdA
EC: 2.6.1.104

Genes in model organisms
- Bacillus subtilis subsp. subtilis 168: ntdA

Cross-references
- COG: COG0399

References
- Vetter ND et al. A previously unrecognized kanosamine biosynthesis pathway in Bacillus subtilis. J Am Chem Soc 135:5970-3 (2013) doi:10.1021/ja4010255
